Curated chemical-gene interactions, Comparative Toxicogenomics Database
Organism: Rattus norvegicus

The compound results in increased secretion of protein:
- Alb, Got1, Gpt (PMID 20678534)

The compound results in increased expression of protein:
- Alb (PMID 22317828)

The compound results in decreased activity of protein:
- Cat (PMID 20678534)

The compound results in increased activity of protein:
- Gpt (PMID 22317828)

Interactions in context:
- [the compound co-treated with anethole] results in increased expression of ALB protein (PMID 22317828)
- [the compound co-treated with 6-hydroxy-5-((p- sulfophenyl)azo)-2-naphthalenesulfonic acid disodium salt] results in decreased activity of CAT protein (PMID 34555984)
- [ponceau 4R co-treated with Allura Red AC Dye co-treated with 6-hydroxy-5-((p- sulfophenyl)azo)-2-naphthalenesulfonic acid disodium salt co-treated with Tartrazine co-treated with Amaranth Dye co-treated with brilliant blue co-treated with Indigo Carmine co-treated with Erythrosine co-treated with the compound] results in decreased expression of CHRNA4 protein (PMID 23429044)
- [ponceau 4R co-treated with Allura Red AC Dye co-treated with 6-hydroxy-5-((p- sulfophenyl)azo)-2-naphthalenesulfonic acid disodium salt co-treated with Tartrazine co-treated with Amaranth Dye co-treated with brilliant blue co-treated with Indigo Carmine co-treated with Erythrosine co-treated with the compound] results in increased expression of CHRNB2 protein (PMID 23429044)
- [Erythrosine co-treated with ponceau 4R co-treated with Allura Red AC Dye co-treated with 6-hydroxy-5-((p- sulfophenyl)azo)-2-naphthalenesulfonic acid disodium salt co-treated with Tartrazine co-treated with Amaranth Dye co-treated with brilliant blue co-treated with the compound co-treated with Indigo Carmine] affects the expression of CYP1A1 protein (PMID 27852938)
- [anethole co-treated with the compound] results in increased activity of GPT protein (PMID 22317828)
- [Erythrosine co-treated with ponceau 4R co-treated with Allura Red AC Dye co-treated with 6-hydroxy-5-((p- sulfophenyl)azo)-2-naphthalenesulfonic acid disodium salt co-treated with Tartrazine co-treated with Amaranth Dye co-treated with brilliant blue co-treated with the compound co-treated with Indigo Carmine] results in decreased expression of GRIN2A protein (PMID 31679476)
- [ponceau 4R co-treated with Allura Red AC Dye co-treated with 6-hydroxy-5-((p- sulfophenyl)azo)-2-naphthalenesulfonic acid disodium salt co-treated with Tartrazine co-treated with Amaranth Dye co-treated with brilliant blue co-treated with Indigo Carmine co-treated with Erythrosine co-treated with the compound] results in decreased expression of GRIN2A protein (PMID 23429044)
- [ponceau 4R co-treated with Allura Red AC Dye co-treated with 6-hydroxy-5-((p- sulfophenyl)azo)-2-naphthalenesulfonic acid disodium salt co-treated with Tartrazine co-treated with Amaranth Dye co-treated with brilliant blue co-treated with Indigo Carmine co-treated with Erythrosine co-treated with the compound] results in increased expression of GRIN2A protein (PMID 23429044)
- [Erythrosine co-treated with ponceau 4R co-treated with Allura Red AC Dye co-treated with 6-hydroxy-5-((p- sulfophenyl)azo)-2-naphthalenesulfonic acid disodium salt co-treated with Tartrazine co-treated with Amaranth Dye co-treated with brilliant blue co-treated with the compound co-treated with Indigo Carmine] results in decreased expression of GRIN2B protein (PMID 31679476)
- [Erythrosine co-treated with ponceau 4R co-treated with Allura Red AC Dye co-treated with 6-hydroxy-5-((p- sulfophenyl)azo)-2-naphthalenesulfonic acid disodium salt co-treated with Tartrazine co-treated with Amaranth Dye co-treated with brilliant blue co-treated with the compound co-treated with Indigo Carmine] results in decreased expression of GSTA1 protein (PMID 27852938)
- [Erythrosine co-treated with ponceau 4R co-treated with Allura Red AC Dye co-treated with 6-hydroxy-5-((p- sulfophenyl)azo)-2-naphthalenesulfonic acid disodium salt co-treated with Tartrazine co-treated with Amaranth Dye co-treated with brilliant blue co-treated with the compound co-treated with Indigo Carmine] results in increased expression of GSTM1 protein (PMID 27852938)
- [Erythrosine co-treated with ponceau 4R co-treated with Allura Red AC Dye co-treated with 6-hydroxy-5-((p- sulfophenyl)azo)-2-naphthalenesulfonic acid disodium salt co-treated with Tartrazine co-treated with Amaranth Dye co-treated with brilliant blue co-treated with the compound co-treated with Indigo Carmine] results in decreased expression of GSTT1 protein (PMID 27852938)
- [the compound co-treated with 6-hydroxy-5-((p- sulfophenyl)azo)-2-naphthalenesulfonic acid disodium salt] results in increased secretion of IFNG protein (PMID 34555984)
- [the compound co-treated with 6-hydroxy-5-((p- sulfophenyl)azo)-2-naphthalenesulfonic acid disodium salt] results in increased secretion of IL1B protein (PMID 34555984)
- [the compound co-treated with 6-hydroxy-5-((p- sulfophenyl)azo)-2-naphthalenesulfonic acid disodium salt] results in increased secretion of IL6 protein (PMID 34555984)
- [Erythrosine co-treated with ponceau 4R co-treated with Allura Red AC Dye co-treated with 6-hydroxy-5-((p- sulfophenyl)azo)-2-naphthalenesulfonic acid disodium salt co-treated with Tartrazine co-treated with Amaranth Dye co-treated with brilliant blue co-treated with the compound co-treated with Indigo Carmine] results in increased expression of MKI67 protein (PMID 24941295)
- [the compound co-treated with 6-hydroxy-5-((p- sulfophenyl)azo)-2-naphthalenesulfonic acid disodium salt] results in increased expression of NOS2 mRNA (PMID 34555984)
- [the compound co-treated with 6-hydroxy-5-((p- sulfophenyl)azo)-2-naphthalenesulfonic acid disodium salt] results in increased expression of NOS2 protein (PMID 34555984)
- [the compound co-treated with 6-hydroxy-5-((p- sulfophenyl)azo)-2-naphthalenesulfonic acid disodium salt] results in increased expression of PTGS2 mRNA (PMID 34555984)
- [the compound co-treated with 6-hydroxy-5-((p- sulfophenyl)azo)-2-naphthalenesulfonic acid disodium salt] results in increased expression of PTGS2 protein (PMID 34555984)
- [the compound co-treated with 6-hydroxy-5-((p- sulfophenyl)azo)-2-naphthalenesulfonic acid disodium salt] results in increased expression of RELA mRNA (PMID 34555984)
- [the compound co-treated with 6-hydroxy-5-((p- sulfophenyl)azo)-2-naphthalenesulfonic acid disodium salt] results in increased expression of RELA protein (PMID 34555984)
- [the compound co-treated with 6-hydroxy-5-((p- sulfophenyl)azo)-2-naphthalenesulfonic acid disodium salt] results in increased secretion of TNF protein (PMID 34555984)
- [Erythrosine co-treated with ponceau 4R co-treated with Allura Red AC Dye co-treated with 6-hydroxy-5-((p- sulfophenyl)azo)-2-naphthalenesulfonic acid disodium salt co-treated with Tartrazine co-treated with Amaranth Dye co-treated with brilliant blue co-treated with the compound co-treated with Indigo Carmine] results in decreased expression of VIL1 protein (PMID 24941295)

Effects on cell and tissue processes:
- [the compound co-treated with anethole] results in increased alkaline phosphatase activity, in Serum (PMID 22317828)
- the compound results in increased alkaline phosphatase activity, in Serum (PMID 22317828)
- [Erythrosine co-treated with ponceau 4R co-treated with Allura Red AC Dye co-treated with 6-hydroxy-5-((p- sulfophenyl)azo)-2-naphthalenesulfonic acid disodium salt co-treated with Tartrazine co-treated with Amaranth Dye co-treated with brilliant blue co-treated with the compound co-treated with Indigo Carmine] affects cilium organization, in Larynx, Trachea (PMID 24941295)
- the compound affects creatinine metabolic process, in Serum (PMID 22317828)
- [the compound affects creatinine metabolic process] which results in increased abundance of Creatinine, in Serum (PMID 22317828)
- [the compound co-treated with anethole] affects creatinine metabolic process, in Serum (PMID 22317828)
- [[the compound co-treated with anethole] affects creatinine metabolic process] which results in increased abundance of Creatine, in Serum (PMID 22317828)
- the compound affects glutathione metabolic process, in Blood (PMID 22317828)
- the compound affects glutathione metabolic process, in Liver (PMID 22317828)
- [the compound affects glutathione metabolic process] which results in decreased abundance of Glutathione, in Blood (PMID 22317828)
- [the compound affects glutathione metabolic process] which results in decreased abundance of Glutathione, in Liver (PMID 22317828)
- [the compound co-treated with anethole] affects glutathione metabolic process, in Blood (PMID 22317828)
- [the compound co-treated with anethole] affects glutathione metabolic process, in Liver (PMID 22317828)
- [[the compound co-treated with anethole] affects glutathione metabolic process] which results in decreased abundance of Glutathione, in Blood (PMID 22317828)
- [[the compound co-treated with anethole] affects glutathione metabolic process] which results in decreased abundance of Glutathione, in Liver (PMID 22317828)
- [the compound co-treated with 6-hydroxy-5-((p- sulfophenyl)azo)-2-naphthalenesulfonic acid disodium salt] results in decreased glutathione transferase activity, in Liver (PMID 34555984)
- [the compound co-treated with anethole] results in decreased glutathione transferase activity, in Blood (PMID 22317828)
- [the compound co-treated with anethole] results in decreased glutathione transferase activity, in Liver (PMID 22317828)
- the compound results in decreased glutathione transferase activity, in Blood (PMID 22317828)
- the compound results in decreased glutathione transferase activity, in Liver (PMID 22317828)
- [the compound co-treated with anethole] results in increased L-alanine:2-oxoglutarate aminotransferase activity, in Serum (PMID 22317828)
- the compound results in increased L-alanine:2-oxoglutarate aminotransferase activity, in Serum (PMID 22317828)
- [the compound results in increased L-alanine:2-oxoglutarate aminotransferase activity] which results in increased activity of GPT protein, in Serum (PMID 22317828)
- [the compound co-treated with anethole] results in increased L-aspartate:2-oxoglutarate aminotransferase activity, in Serum (PMID 22317828)
- [[the compound co-treated with anethole] results in increased L-aspartate:2-oxoglutarate aminotransferase activity] which results in increased activity of GPT protein, in Serum (PMID 22317828)
- the compound results in increased L-aspartate:2-oxoglutarate aminotransferase activity, in Serum (PMID 22317828)
- [Erythrosine co-treated with ponceau 4R co-treated with Allura Red AC Dye co-treated with 6-hydroxy-5-((p- sulfophenyl)azo)-2-naphthalenesulfonic acid disodium salt co-treated with Tartrazine co-treated with Amaranth Dye co-treated with brilliant blue co-treated with the compound co-treated with Indigo Carmine] affects locomotion involved in locomotory behavior (PMID 22323474)
- [[the compound co-treated with 6-hydroxy-5-((p- sulfophenyl)azo)-2-naphthalenesulfonic acid disodium salt] affects membrane lipid catabolic process] which results in increased abundance of Malondialdehyde, in Liver (PMID 34555984)
- [the compound results in increased negative regulation of catalase activity] which results in decreased activity of CAT protein, in Liver, Kidney (PMID 20678534)
- the compound results in increased negative regulation of feeding behavior (PMID 39619924)
- [the compound co-treated with 6-hydroxy-5-((p- sulfophenyl)azo)-2-naphthalenesulfonic acid disodium salt] results in increased negative regulation of glutathione peroxidase activity, in Liver (PMID 34555984)
- [the compound co-treated with 6-hydroxy-5-((p- sulfophenyl)azo)-2-naphthalenesulfonic acid disodium salt] results in increased negative regulation of superoxide dismutase activity, in Liver (PMID 34555984)
- the compound results in increased negative regulation of superoxide dismutase activity, in Liver, Kidney (PMID 20678534)
- the compound results in increased positive regulation of apoptotic process, in Liver, Hepatocytes (PMID 28911652)
- the compound results in increased positive regulation of inflammatory response, in Liver, Kidney (PMID 28911652)
- [the compound results in increased response to oxidative stress] which affects the abundance of Malondialdehyde, in Liver, Kidney (PMID 20678534)
- [the compound co-treated with anethole] results in decreased superoxide dismutase activity, in Blood (PMID 22317828)
- [the compound co-treated with anethole] results in decreased superoxide dismutase activity, in Liver (PMID 22317828)
- the compound results in decreased superoxide dismutase activity, in Blood (PMID 22317828)
- the compound results in decreased superoxide dismutase activity, in Liver (PMID 22317828)
- the compound affects urea metabolic process, in Serum (PMID 22317828)
- [the compound affects urea metabolic process] which results in increased abundance of Urea, in Serum (PMID 22317828)
- [the compound co-treated with anethole] affects urea metabolic process, in Serum (PMID 22317828)
- [[the compound co-treated with anethole] affects urea metabolic process] which results in increased abundance of Urea, in Serum (PMID 22317828)

Compound: azo rubin S (MeSH C006671)
